Molecular mechanism of kidney diseases mediated by microbial dysbiosis and the renal protective effect of gut microecological preparations
Microbiota-gut-kidney axis in health and renal disease. Ying Jin, et al. Int J Biol Sci. 2026;22(2). PMC12781074, F3

The molecular mechanism of kidney diseases mediated by microbial dysbiosis and the renal protective effect of gut microecological preparations. Dysbiosis, characterized by a reduction in beneficial SCFAs and an increase in uremic toxins (IS, PCS, TMAO, and IAA), damages the intestinal barrier and elevates LPS and pro-inflammatory cytokines (TNF-α, IL). These toxins and signals activate multiple inflammatory pathways and oxidative stress, collectively aggravating renal inflammation and fibrosis. Conversely, treatment with specific beneficial bacteria enhances their protective effects, such as producing SCFAs and lowering uremic toxins, leading to the suppression of NF-κB and TGF-β/Smad pathways, reducing oxidative stress, and activating the Nrf2 pathway. Thus, dysbiosis drives kidney damage through toxin release, barrier failure, and inflammation, while gut microecological preparations weaken the key mechanisms that regulate renal inflammation and fibrosis

Text mining of the figure suggests these Homo sapiens genes: AHR, IL11, CYP1A1, CYP1A2, IL18, CYP1B1, TLR4, NLRP3, SMAD3, TGFB2
